One subsystem of OptFlux repository model iCac802, a genome-scale metabolic model of Clostridium acetobutylicum ATCC 824: 142 reactions and 156 genes.
The model file names no subsystems; reactions are grouped by the subsystem or pathway that their identifiers have in BiGG, VMH, KEGG or MetaCyc, so a group may be only a fragment of its pathway.

1. h[e] + k[e] + cd2 <==> h + k + cd2[e]
   H+ [extracellular] + K+ [extracellular] + Cd2+ [cytoplasm] <=> H+ [cytoplasm] + K+ [cytoplasm] + Cd2+ [extracellular]
   Genes: CAC0087 or CAC2540

2. h2o + atp + gln-L[e] --> adp + pi + gln-L + (1) h
   H2O [cytoplasm] + ATP [cytoplasm] + L-Glutamine [extracellular] => H+ [cytoplasm] + Phosphate [cytoplasm] + ADP [cytoplasm] + L-Glutamine [cytoplasm]
   Genes: CAC0111 and CAC0112 and CAC0377 and CAC0378 and CAC0380 and CAC3618 and CAC3619 and CAC3620

3. pep + mnl[e] <==> pyr + mnl1p
   Phosphoenolpyruvate [cytoplasm] + D-Mannitol [extracellular] <=> Pyruvate [cytoplasm] + D-mannitol-1-phosphate [cytoplasm]
   Genes: CAC0154 and CAC0156 and CAC1820 and CAC3087

4. pep + fru[e] <==> pyr + f1p
   Phosphoenolpyruvate [cytoplasm] + D-Fructose [extracellular] <=> Pyruvate [cytoplasm] + D-fructose-1-phosphate [cytoplasm]
   Genes: CAC0233 and CAC0234 and CAC1820 and CAC3087

5. pep + cellb[e] <==> pyr + 6pgg
   Phosphoenolpyruvate [cytoplasm] + CELB [extracellular] <=> Pyruvate [cytoplasm] + cellobiose 6-phoshate [cytoplasm]
   Genes: CAC0383 and CAC0384 and CAC0386

6. pep + sucr[e] <==> pyr + suc6p
   Phosphoenolpyruvate [cytoplasm] + Sucrose [extracellular] <=> Pyruvate [cytoplasm] + 6-Phosphosucrose [cytoplasm]
   Genes: CAC0423 and CAC1820 and CAC3087

7. pep + acgam[e] <==> pyr + acgam6p
   Phosphoenolpyruvate [cytoplasm] + N-Acetyl-D-glucosamine [extracellular] <=> Pyruvate [cytoplasm] + N-Acetyl-D-glucosamine 6-phosphate [cytoplasm]
   Genes: CAC1353 and CAC1820 and CAC3087

8. pep + salcn[e] <==> pyr + salc6p
   Phosphoenolpyruvate [cytoplasm] + Salicin [extracellular] <=> Pyruvate [cytoplasm] + Salicin-6P [cytoplasm]
   Genes: CAC1407

9. pep + arbt[e] <==> pyr + arbt6p
   Phosphoenolpyruvate [cytoplasm] + Ursin [extracellular] <=> Pyruvate [cytoplasm] + Arbutin-6P [cytoplasm]
   Genes: CAC1407

10. pep + galt[e] <==> pyr + galt1p
   Phosphoenolpyruvate [cytoplasm] + Dulcose [extracellular] <=> Pyruvate [cytoplasm] + Galactitol 1-phosphate [cytoplasm]
   Genes: CAC1820 and CAC3087

11. pep + fru[e] <==> pyr + f6p
   Phosphoenolpyruvate [cytoplasm] + D-Fructose [extracellular] <=> Pyruvate [cytoplasm] + D-fructose-6-phosphate [cytoplasm]
   Genes: CAC1820 and CAC3087 Closed in the default model.

12. pep + gam[e] <==> pyr + gam6p
   Phosphoenolpyruvate [cytoplasm] + GLUM [extracellular] <=> Pyruvate [cytoplasm] + D-Glucosamine phosphate [cytoplasm]
   Genes: CAC1820 and CAC3087

13. pep + acmana[e] <==> pyr + acmanap
   Phosphoenolpyruvate [cytoplasm] + N-Acetyl-D-mannosamine [extracellular] <=> Pyruvate [cytoplasm] + N-Acetylmannosamine 6-phosphate [cytoplasm]
   Genes: CAC1820 and CAC3087

14. pep + tre[e] <==> pyr + tre6p
   Phosphoenolpyruvate [cytoplasm] + TRHL [extracellular] <=> Pyruvate [cytoplasm] + Trehalose 6-phosphate [cytoplasm]
   Genes: CAC1820 and CAC3087

15. pep + sbt-D[e] <==> pyr + sbt6p
   Phosphoenolpyruvate [cytoplasm] + Sorbitol [extracellular] <=> Pyruvate [cytoplasm] + Sorbitol 6-phosphate [cytoplasm]
   Genes: CAC1820 and CAC3087

16. pep + lcts[e] <==> pyr + Lac6p
   Phosphoenolpyruvate [cytoplasm] + LACT [extracellular] <=> Pyruvate [cytoplasm] + Lactose-6-phosphate [cytoplasm]
   Genes: CAC2964 and CAC2965

17. pep + man[e] <==> pyr + man6p
   Phosphoenolpyruvate [cytoplasm] + D-Mannose [extracellular] <=> Pyruvate [cytoplasm] + D-mannose-6-phosphate [cytoplasm]
   Genes: CAP0066 and CAP0067 and CAP0068 and CAC1820 and CAC3087

18. h2o + atp + mobd[e] --> adp + pi + h + mobd
   H2O [cytoplasm] + ATP [cytoplasm] + Molybdate [extracellular] => H+ [cytoplasm] + Phosphate [cytoplasm] + ADP [cytoplasm] + Molybdate [cytoplasm]
   Genes: CAC0252 and CAC0280 and CAC0281

19. h2o + atp + cellb[e] --> adp + pi + (1) h + cellb
   H2O [cytoplasm] + ATP [cytoplasm] + CELB [extracellular] => H+ [cytoplasm] + Phosphate [cytoplasm] + ADP [cytoplasm] + CELB [cytoplasm]
   Genes: CAC0383 and CAC0384 and CAC0386 Closed in the default model.

20. cl[e] <==> cl
   Cl- [extracellular] <=> Cl- [cytoplasm]
   Genes: CAC0442

21. nh4[e] <==> nh4
   NH3 [extracellular] <=> NH3 [cytoplasm]
   Genes: CAC0682

22. h[e] + melib[e] <==> h + melib
   H+ [extracellular] + Melibiose [extracellular] <=> H+ [cytoplasm] + Melibiose [cytoplasm]
   Genes: CAC0694

23. h + na1[e] <==> h[e] + na1
   H+ [cytoplasm] + Na+ [extracellular] <=> H+ [extracellular] + Na+ [cytoplasm]
   Genes: CAC0744

24. (3) h[e] + (2) na1 <==> (3) h + (2) na1[e]
   3 H+ [extracellular] + 2 Na+ [cytoplasm] <=> 3 H+ [cytoplasm] + 2 Na+ [extracellular]
   Genes: CAC0744 and CAP0140 Closed in the default model.

25. h2o + atp + ferrich[e] --> adp + pi + h + ferrich
   H2O [cytoplasm] + ATP [cytoplasm] + Ferrichrome [extracellular] => H+ [cytoplasm] + Phosphate [cytoplasm] + ADP [cytoplasm] + Ferrichrome [cytoplasm]
   Genes: CAC0789 and CAC0790 and CAC0791

26. h2o + atp + spmd[e] --> adp + pi + h + spmd
   H2O [cytoplasm] + ATP [cytoplasm] + Spermidine [extracellular] => H+ [cytoplasm] + Phosphate [cytoplasm] + ADP [cytoplasm] + Spermidine [cytoplasm]
   Genes: CAC0837 and CAC0838 and CAC0839 and CAC0840

27. h2o + atp + ptrc[e] --> adp + pi + h + ptrc
   H2O [cytoplasm] + ATP [cytoplasm] + Putrescine [extracellular] => H+ [cytoplasm] + Phosphate [cytoplasm] + ADP [cytoplasm] + Putrescine [cytoplasm]
   Genes: CAC0837 and CAC0838 and CAC0839 and CAC0840

28. h[e] + xan[e] --> h + xan
   H+ [extracellular] + XAN [extracellular] => H+ [cytoplasm] + XAN [cytoplasm]
   Genes: CAC0872 and CAC2772 and CAC2820

29. h2o + atp + cys-L[e] --> adp + pi + h + cys-L
   H2O [cytoplasm] + ATP [cytoplasm] + L-Cysteine [extracellular] => H+ [cytoplasm] + Phosphate [cytoplasm] + ADP [cytoplasm] + L-Cysteine [cytoplasm]
   Genes: CAC0880

30. h2o + atp + metox[e] --> adp + pi + h + metox
   H2O [cytoplasm] + ATP [cytoplasm] + L-Methionine S-oxide [extracellular] => H+ [cytoplasm] + Phosphate [cytoplasm] + L-Methionine S-oxide [cytoplasm] + ADP [cytoplasm]
   Genes: CAC0984 and CAC0985 and CAC0986

31. h2o + atp + metox-R[e] --> adp + pi + h + metox-R
   H2O [cytoplasm] + ATP [cytoplasm] + L-methionine R-oxide [extracellular] => H+ [cytoplasm] + Phosphate [cytoplasm] + ADP [cytoplasm] + L-methionine R-oxide [cytoplasm]
   Genes: CAC0984 and CAC0985 and CAC0986

32. h2o + atp + met-D[e] --> adp + pi + h + met-D
   H2O [cytoplasm] + ATP [cytoplasm] + D-Methionine [extracellular] => H+ [cytoplasm] + Phosphate [cytoplasm] + ADP [cytoplasm] + D-Methionine [cytoplasm]
   Genes: CAC0984 and CAC0985 and CAC0986

33. h2o + atp + met-L[e] --> adp + pi + met-L + h
   H2O [cytoplasm] + ATP [cytoplasm] + L-Methionine [extracellular] => H+ [cytoplasm] + Phosphate [cytoplasm] + L-Methionine [cytoplasm] + ADP [cytoplasm]
   Genes: CAC0984 and CAC0985 and CAC0986

34. h2o + atp + fe2[e] --> adp + pi + h + fe2
   H2O [cytoplasm] + ATP [cytoplasm] + Fe2+ [extracellular] => H+ [cytoplasm] + Phosphate [cytoplasm] + Fe2+ [cytoplasm] + ADP [cytoplasm]
   Genes: CAC1031 or CAC0448

35. glyc <==> glyc[e]
   Glycerol [cytoplasm] <=> Glycerol [extracellular]
   Genes: CAC1319 or CAC0770

36. h[e] + gal[e] <==> h + gal
   H+ [extracellular] + Galactose [extracellular] <=> H+ [cytoplasm] + Galactose [cytoplasm]
   Genes: CAC1339 or CAC1345

37. h[e] + arab-L[e] <==> h + arab-L
   H+ [extracellular] + L-Arabinose [extracellular] <=> H+ [cytoplasm] + L-Arabinose [cytoplasm]
   Genes: CAC1339 or CAC1345

38. h[e] + xyl-D[e] <==> h + xyl-D
   H+ [extracellular] + Xylose [extracellular] <=> H+ [cytoplasm] + Xylose [cytoplasm]
   Genes: CAC1339 or CAC1345 or CAC3422 or CAC3451

39. h2o + atp + btn[e] --> adp + pi + h + btn
   H2O [cytoplasm] + ATP [cytoplasm] + BIOT [extracellular] => H+ [cytoplasm] + Phosphate [cytoplasm] + ADP [cytoplasm] + BIOT [cytoplasm]
   Genes: CAC1360 or CAC3456 or CAC0211

40. h2o + atp + rib-D[e] --> adp + pi + (1) h + rib-D
   H2O [cytoplasm] + ATP [cytoplasm] + D-Ribose [extracellular] => H+ [cytoplasm] + Phosphate [cytoplasm] + ADP [cytoplasm] + D-Ribose [cytoplasm]
   Genes: CAC1453

41. ser-L[e] + h[e] <==> ser-L + h
   H+ [extracellular] + L-Serine [extracellular] <=> L-Serine [cytoplasm] + H+ [cytoplasm]
   Genes: CAC1472 or CAC0727

42. gly[e] + h[e] <==> gly + h
   H+ [extracellular] + Glycine [extracellular] <=> Glycine [cytoplasm] + H+ [cytoplasm]
   Genes: CAC1472 or CAC0727

43. h[e] + ser-D[e] <==> h + ser-D
   H+ [extracellular] + D-Serine [extracellular] <=> H+ [cytoplasm] + D-Serine [cytoplasm]
   Genes: CAC1472 or CAC0727

44. h[e] + ala-D[e] <==> h + ala-D
   H+ [extracellular] + D-Alanine [extracellular] <=> H+ [cytoplasm] + D-Alanine [cytoplasm]
   Genes: CAC1472 or CAC0727

45. h2o + atp + gly[e] --> adp + pi + gly + (1) h
   H2O [cytoplasm] + ATP [cytoplasm] + Glycine [extracellular] => Glycine [cytoplasm] + H+ [cytoplasm] + Phosphate [cytoplasm] + ADP [cytoplasm]
   Genes: CAC1473 and CAC1474 and CAC1475 and CAC1476 Closed in the default model.

46. for[e] + h --> for + h[e]
   H+ [cytoplasm] + Formate [extracellular] => H+ [extracellular] + Formate [cytoplasm]
   Genes: CAC1512

47. h[e] + no2[e] <==> h + no2
   H+ [extracellular] + Nitrite [extracellular] <=> H+ [cytoplasm] + Nitrite [cytoplasm]
   Genes: CAC1512

48. mal-L[e] + na1[e] <==> mal-L + na1
   Na+ [extracellular] + L-Malate [extracellular] <=> L-Malate [cytoplasm] + Na+ [cytoplasm]
   Genes: CAC1590 Closed in the default model.

49. h[e] + mal-L[e] <==> h + mal-L
   H+ [extracellular] + L-Malate [extracellular] <=> H+ [cytoplasm] + L-Malate [cytoplasm]
   Genes: CAC1590 Closed in the default model.

50. h[e] + ile-L[e] <==> h + ile-L
   H+ [extracellular] + L-Isoleucine [extracellular] <=> H+ [cytoplasm] + L-Isoleucine [cytoplasm]
   Genes: CAC1610

51. h[e] + val-L[e] <==> h + val-L
   H+ [extracellular] + L-Valine [extracellular] <=> H+ [cytoplasm] + L-Valine [cytoplasm]
   Genes: CAC1610

52. h[e] + leu-L[e] <==> h + leu-L
   H+ [extracellular] + L-Leucine [extracellular] <=> H+ [cytoplasm] + L-Leucine [cytoplasm]
   Genes: CAC1610

53. h2o + atp + pi[e] <==> adp + (2) pi + h
   H2O [cytoplasm] + ATP [cytoplasm] + Phosphate [extracellular] <=> H+ [cytoplasm] + 2 Phosphate [cytoplasm] + ADP [cytoplasm]
   Genes: CAC1705 and CAC1706 and CAC1708 and CAC1707 Closed in the default model.

54. glu-L[e] + h[e] <==> glu-L + h
   H+ [extracellular] + L-Glutamate [extracellular] <=> H+ [cytoplasm] + L-Glutamate [cytoplasm]
   Genes: CAC1783

55. glu-L[e] + na1[e] <==> glu-L + na1
   Na+ [extracellular] + L-Glutamate [extracellular] <=> L-Glutamate [cytoplasm] + Na+ [cytoplasm]
   Genes: CAC1783 Closed in the default model.

56. mg2[e] --> mg2
   Mg [extracellular] => Mg [cytoplasm]
   Genes: CAC1852

57. cobalt2[e] --> cobalt2
   Co2+ [extracellular] => Co2+ [cytoplasm]
   Genes: CAC1852

58. h[e] + ura[e] <==> h + ura
   H+ [extracellular] + Uracil [extracellular] <=> H+ [cytoplasm] + Uracil [cytoplasm]
   Genes: CAC2112

59. h[e] + thr-L --> h + thr-L[e]
   H+ [extracellular] + L-Threonine [cytoplasm] => H+ [cytoplasm] + L-Threonine [extracellular]
   Genes: CAC2265

60. h2o + atp + met-L-ala-L[e] --> adp + pi + h + met-L-ala-L
   H2O [cytoplasm] + ATP [cytoplasm] + met-L-ala-L [extracellular] => H+ [cytoplasm] + Phosphate [cytoplasm] + ADP [cytoplasm] + met-L-ala-L [cytoplasm]
   Genes: CAC2374 and CAC2375 and CAC2377 or CAC3179 or CAC3182 or CAC0176 and CAC0178 and CAC0179 and CAC0180 or CAC3628 and CAC3629 and CAC3630 and CAC3631 and CAC3632 and CAC3634 and CAC3635 and CAC3636 and CAC3637 and CAC3638 or CAC3641 and CAC3642 and CAC3643 and CAC3644

61. h2o + atp + gly-asp-L[e] --> adp + pi + h + gly-asp-L
   H2O [cytoplasm] + ATP [cytoplasm] + gly-asp-L [extracellular] => H+ [cytoplasm] + Phosphate [cytoplasm] + ADP [cytoplasm] + gly-asp-L [cytoplasm]
   Genes: CAC2374 and CAC2375 and CAC2377 or CAC3179 or CAC3182 or CAC0176 and CAC0178 and CAC0179 and CAC0180 or CAC3628 and CAC3629 and CAC3630 and CAC3631 and CAC3632 and CAC3634 and CAC3635 and CAC3636 and CAC3637 and CAC3638 or CAC3641 and CAC3642 and CAC3643 and CAC3644

62. h2o + atp + ala-L-leu-L[e] --> adp + pi + h + ala-L-leu-L
   H2O [cytoplasm] + ATP [cytoplasm] + Ala-Leu [extracellular] => H+ [cytoplasm] + Phosphate [cytoplasm] + ADP [cytoplasm] + Ala-Leu [cytoplasm]
   Genes: CAC2374 and CAC2375 and CAC2377 or CAC3179 or CAC3182 or CAC0176 and CAC0178 and CAC0179 and CAC0180 or CAC3628 and CAC3629 and CAC3630 and CAC3631 and CAC3632 and CAC3634 and CAC3635 and CAC3636 and CAC3637 and CAC3638 or CAC3641 and CAC3642 and CAC3643 and CAC3644

63. h2o + atp + gly-cys-L[e] --> adp + pi + gly-cys-L + h
   H2O [cytoplasm] + ATP [cytoplasm] + Gly-Cys [extracellular] => H+ [cytoplasm] + Phosphate [cytoplasm] + ADP [cytoplasm] + Gly-Cys [cytoplasm]
   Genes: CAC2374 and CAC2375 and CAC2377 or CAC3179 or CAC3182 or CAC0176 and CAC0178 and CAC0179 and CAC0180 or CAC3628 and CAC3629 and CAC3630 and CAC3631 and CAC3632 and CAC3634 and CAC3635 and CAC3636 and CAC3637 and CAC3638 or CAC3641 and CAC3642 and CAC3643 and CAC3644

64. h2o + atp + L-alagly[e] --> adp + pi + h + L-alagly
   H2O [cytoplasm] + ATP [cytoplasm] + L-alanylglycine [extracellular] => H+ [cytoplasm] + Phosphate [cytoplasm] + ADP [cytoplasm] + L-alanylglycine [cytoplasm]
   Genes: CAC2374 and CAC2375 and CAC2377 or CAC3179 or CAC3182 or CAC0176 and CAC0178 and CAC0179 and CAC0180 or CAC3628 and CAC3629 and CAC3630 and CAC3631 and CAC3632 and CAC3634 and CAC3635 and CAC3636 and CAC3637 and CAC3638 or CAC3641 and CAC3642 and CAC3643 and CAC3644

65. h2o + atp + gly-met-L[e] --> adp + pi + h + gly-met-L
   H2O [cytoplasm] + ATP [cytoplasm] + Gly-Met [extracellular] => H+ [cytoplasm] + Phosphate [cytoplasm] + ADP [cytoplasm] + Gly-Met [cytoplasm]
   Genes: CAC2374 and CAC2375 and CAC2377 or CAC3179 or CAC3182 or CAC0176 and CAC0178 and CAC0179 and CAC0180 or CAC3628 and CAC3629 and CAC3630 and CAC3631 and CAC3632 and CAC3634 and CAC3635 and CAC3636 and CAC3637 and CAC3638 or CAC3641 and CAC3642 and CAC3643 and CAC3644

66. h2o + atp + Gly-Tyr[e] --> adp + pi + Gly-Tyr + h
   H2O [cytoplasm] + ATP [cytoplasm] + Gly-Tyr [extracellular] => H+ [cytoplasm] + Phosphate [cytoplasm] + ADP [cytoplasm] + Gly-Tyr [cytoplasm]
   Genes: CAC2374 and CAC2375 and CAC2377 or CAC3179 or CAC3182 or CAC0176 and CAC0178 and CAC0179 and CAC0180 or CAC3628 and CAC3629 and CAC3630 and CAC3631 and CAC3632 and CAC3634 and CAC3635 and CAC3636 and CAC3637 and CAC3638 or CAC3641 and CAC3642 and CAC3643 and CAC3644

67. h2o + atp + ala-L-his-L[e] --> adp + pi + h + ala-L-his-L
   H2O [cytoplasm] + ATP [cytoplasm] + Ala-His [extracellular] => H+ [cytoplasm] + Phosphate [cytoplasm] + ADP [cytoplasm] + Ala-His [cytoplasm]
   Genes: CAC2374 and CAC2375 and CAC2377 or CAC3179 or CAC3182 or CAC0176 and CAC0178 and CAC0179 and CAC0180 or CAC3628 and CAC3629 and CAC3630 and CAC3631 and CAC3632 and CAC3634 and CAC3635 and CAC3636 and CAC3637 and CAC3638 or CAC3641 and CAC3642 and CAC3643 and CAC3644

68. h2o + atp + gly-glu-L[e] --> adp + pi + h + gly-glu-L
   H2O [cytoplasm] + ATP [cytoplasm] + gly-glu-L [extracellular] => H+ [cytoplasm] + Phosphate [cytoplasm] + ADP [cytoplasm] + gly-glu-L [cytoplasm]
   Genes: CAC2374 and CAC2375 and CAC2377 or CAC3179 or CAC3182 or CAC0176 and CAC0178 and CAC0179 and CAC0180 or CAC3628 and CAC3629 and CAC3630 and CAC3631 and CAC3632 and CAC3634 and CAC3635 and CAC3636 and CAC3637 and CAC3638 or CAC3641 and CAC3642 and CAC3643 and CAC3644

69. h2o + atp + gly-leu-L[e] --> adp + pi + gly-leu-L + h
   H2O [cytoplasm] + ATP [cytoplasm] + Gly-Leu [extracellular] => H+ [cytoplasm] + Phosphate [cytoplasm] + ADP [cytoplasm] + Gly-Leu [cytoplasm]
   Genes: CAC2374 and CAC2375 and CAC2377 or CAC3179 or CAC3182 or CAC0176 and CAC0178 and CAC0179 and CAC0180 or CAC3628 and CAC3629 and CAC3630 and CAC3631 and CAC3632 and CAC3634 and CAC3635 and CAC3636 and CAC3637 and CAC3638 or CAC3641 and CAC3642 and CAC3643 and CAC3644

70. h2o + atp + ala-L-asp-L[e] --> adp + pi + h + ala-L-asp-L
   H2O [cytoplasm] + ATP [cytoplasm] + ala-L-asp-L [extracellular] => H+ [cytoplasm] + Phosphate [cytoplasm] + ADP [cytoplasm] + ala-L-asp-L [cytoplasm]
   Genes: CAC2374 and CAC2375 and CAC2377 or CAC3179 or CAC3182 or CAC0176 and CAC0178 and CAC0179 and CAC0180 or CAC3628 and CAC3629 and CAC3630 and CAC3631 and CAC3632 and CAC3634 and CAC3635 and CAC3636 and CAC3637 and CAC3638 or CAC3641 and CAC3642 and CAC3643 and CAC3644

71. h2o + atp + cgly[e] --> adp + pi + h + cgly
   H2O [cytoplasm] + ATP [cytoplasm] + Cys-Gly [extracellular] => H+ [cytoplasm] + Phosphate [cytoplasm] + ADP [cytoplasm] + Cys-Gly [cytoplasm]
   Genes: CAC2374 and CAC2375 and CAC2377 or CAC3179 or CAC3182 or CAC0176 and CAC0178 and CAC0179 and CAC0180 or CAC3628 and CAC3629 and CAC3630 and CAC3631 and CAC3632 and CAC3634 and CAC3635 and CAC3636 and CAC3637 and CAC3638 or CAC3641 and CAC3642 and CAC3643 and CAC3644

72. h2o + atp + gly-phe-L[e] --> adp + pi + gly-phe-L + h
   H2O [cytoplasm] + ATP [cytoplasm] + Gly-Phe [extracellular] => H+ [cytoplasm] + Phosphate [cytoplasm] + ADP [cytoplasm] + Gly-Phe [cytoplasm]
   Genes: CAC2374 and CAC2375 and CAC2377 or CAC3179 or CAC3182 or CAC0176 and CAC0178 and CAC0179 and CAC0180 or CAC3628 and CAC3629 and CAC3630 and CAC3631 and CAC3632 and CAC3634 and CAC3635 and CAC3636 and CAC3637 and CAC3638 or CAC3641 and CAC3642 and CAC3643 and CAC3644

73. h2o + atp + ala-L-Thr-L[e] --> adp + pi + h + ala-L-Thr-L
   H2O [cytoplasm] + ATP [cytoplasm] + ala-L-Thr-L [extracellular] => H+ [cytoplasm] + Phosphate [cytoplasm] + ADP [cytoplasm] + ala-L-Thr-L [cytoplasm]
   Genes: CAC2374 and CAC2375 and CAC2377 or CAC3179 or CAC3182 or CAC0176 and CAC0178 and CAC0179 and CAC0180 or CAC3628 and CAC3629 and CAC3630 and CAC3631 and CAC3632 and CAC3634 and CAC3635 and CAC3636 and CAC3637 and CAC3638 or CAC3641 and CAC3642 and CAC3643 and CAC3644

74. h2o + atp + ala-L-glu-L[e] --> adp + pi + h + ala-L-glu-L
   H2O [cytoplasm] + ATP [cytoplasm] + ala-L-glu-L [extracellular] => H+ [cytoplasm] + Phosphate [cytoplasm] + ADP [cytoplasm] + ala-L-glu-L [cytoplasm]
   Genes: CAC2374 and CAC2375 and CAC2377 or CAC3179 or CAC3182 or CAC0176 and CAC0178 and CAC0179 and CAC0180 or CAC3628 and CAC3629 and CAC3630 and CAC3631 and CAC3632 and CAC3634 and CAC3635 and CAC3636 and CAC3637 and CAC3638 or CAC3641 and CAC3642 and CAC3643 and CAC3644

75. h2o + atp + gly-gln-L[e] --> adp + pi + h + gly-gln-L
   H2O [cytoplasm] + ATP [cytoplasm] + Gly-Gln [extracellular] => H+ [cytoplasm] + Phosphate [cytoplasm] + ADP [cytoplasm] + Gly-Gln [cytoplasm]
   Genes: CAC2374 and CAC2375 and CAC2377 or CAC3179 or CAC3182 or CAC0176 and CAC0178 and CAC0179 and CAC0180 or CAC3628 and CAC3629 and CAC3630 and CAC3631 and CAC3632 and CAC3634 and CAC3635 and CAC3636 and CAC3637 and CAC3638 or CAC3641 and CAC3642 and CAC3643 and CAC3644

76. h2o + atp + gly-pro-L[e] --> adp + pi + h + gly-pro-L
   H2O [cytoplasm] + ATP [cytoplasm] + gly-pro-L [extracellular] => H+ [cytoplasm] + Phosphate [cytoplasm] + ADP [cytoplasm] + gly-pro-L [cytoplasm]
   Genes: CAC2374 and CAC2375 and CAC2377 or CAC3179 or CAC3182 or CAC0176 and CAC0178 and CAC0179 and CAC0180 or CAC3628 and CAC3629 and CAC3630 and CAC3631 and CAC3632 and CAC3634 and CAC3635 and CAC3636 and CAC3637 and CAC3638 or CAC3641 and CAC3642 and CAC3643 and CAC3644

77. h2o + atp + gly-asn-L[e] --> adp + pi + h + gly-asn-L
   H2O [cytoplasm] + ATP [cytoplasm] + gly-asn-L [extracellular] => H+ [cytoplasm] + Phosphate [cytoplasm] + ADP [cytoplasm] + gly-asn-L [cytoplasm]
   Genes: CAC2374 and CAC2375 and CAC2377 or CAC3179 or CAC3182 or CAC0176 and CAC0178 and CAC0179 and CAC0180 or CAC3628 and CAC3629 and CAC3630 and CAC3631 and CAC3632 and CAC3634 and CAC3635 and CAC3636 and CAC3637 and CAC3638 or CAC3641 and CAC3642 and CAC3643 and CAC3644

78. h2o + atp + ala-L-gln-L[e] --> adp + pi + h + ala-L-gln-L
   H2O [cytoplasm] + ATP [cytoplasm] + Ala-Gln [extracellular] => H+ [cytoplasm] + Phosphate [cytoplasm] + ADP [cytoplasm] + Ala-Gln [cytoplasm]
   Genes: CAC2374 and CAC2375 and CAC2377 or CAC3179 or CAC3182 or CAC0176 and CAC0178 and CAC0179 and CAC0180 or CAC3628 and CAC3629 and CAC3630 and CAC3631 and CAC3632 and CAC3634 and CAC3635 and CAC3636 and CAC3637 and CAC3638 or CAC3641 and CAC3642 and CAC3643 and CAC3644

79. h2o + atp + Vitamin B12[e] --> adp + pi + h + Vitamin B12
   H2O [cytoplasm] + ATP [cytoplasm] + Vitamin B12 [extracellular] => H+ [cytoplasm] + Phosphate [cytoplasm] + ADP [cytoplasm] + Vitamin B12 [cytoplasm]
   Genes: CAC2441 and CAC2442 and CAC2443

80. h2o + atp + cbl1[e] --> adp + pi + h + cbl1
   H2O [cytoplasm] + ATP [cytoplasm] + Cbl [extracellular] => H+ [cytoplasm] + Phosphate [cytoplasm] + ADP [cytoplasm] + Cbl [cytoplasm]
   Genes: CAC2441 and CAC2442 and CAC2443

81. h2o + atp + cbl2[e] --> adp + pi + h + cbl2
   H2O [cytoplasm] + ATP [cytoplasm] + Vitamin B12r [extracellular] => H+ [cytoplasm] + Phosphate [cytoplasm] + ADP [cytoplasm] + Vitamin B12r [cytoplasm]
   Genes: CAC2441 and CAC2442 and CAC2443

82. h[e] + etha[e] --> h + etha
   H+ [extracellular] + Aminoethanol [extracellular] => H+ [cytoplasm] + Aminoethanol [cytoplasm]
   Genes: CAC2719

83. h[e] + hxan[e] <==> h + hxan
   H+ [extracellular] + HYXN [extracellular] <=> H+ [cytoplasm] + HYXN [cytoplasm]
   Genes: CAC2772 or CAC2820

84. h[e] + ribflv[e] <==> h + ribflv
   H+ [extracellular] + Riboflavin [extracellular] <=> H+ [cytoplasm] + Riboflavin [cytoplasm]
   Genes: CAC2841

85. h2o + atp + glyb[e] --> adp + pi + h + glyb
   H2O [cytoplasm] + ATP [cytoplasm] + BET [extracellular] => H+ [cytoplasm] + Phosphate [cytoplasm] + ADP [cytoplasm] + BET [cytoplasm]
   Genes: CAC2849

86. h2o + atp + pro-L[e] --> adp + pi + h + pro-L
   H2O [cytoplasm] + ATP [cytoplasm] + L-Proline [extracellular] => H+ [cytoplasm] + Phosphate [cytoplasm] + ADP [cytoplasm] + L-Proline [cytoplasm]
   Genes: CAC2849

87. adp + pi + (3) h[e] <==> h2o + atp + (2) h
   Phosphate [cytoplasm] + 3 H+ [extracellular] + ADP [cytoplasm] <=> 2 H+ [cytoplasm] + H2O [cytoplasm] + ATP [cytoplasm]
   Genes: CAC2864 and CAC2865 and CAC2866 and CAC2867 and CAC2868 and CAC2869 and CAC2870 and CAC2871 Closed in the default model.

88. adp + pi + (4) h[e] <==> h2o + atp + (3) h
   Phosphate [cytoplasm] + 4 H+ [extracellular] + ADP [cytoplasm] <=> 3 H+ [cytoplasm] + H2O [cytoplasm] + ATP [cytoplasm]
   Genes: CAC2864 and CAC2865 and CAC2866 and CAC2867 and CAC2868 and CAC2869 and CAC2870 and CAC2871

89. pi[e] + na1[e] --> pi + na1
   Na+ [extracellular] + Phosphate [extracellular] => Phosphate [cytoplasm] + Na+ [cytoplasm]
   Genes: CAC3093 Closed in the default model.

90. pi + h --> pi[e] + h[e]
   H+ [cytoplasm] + Phosphate [cytoplasm] <=> H+ [extracellular] + Phosphate [extracellular]
   Genes: CAC3093

91. h2o + atp + glyc3p[e] --> adp + pi + h + glyc3p
   H2O [cytoplasm] + ATP [cytoplasm] + Glycerol-3-phosphate [extracellular] => H+ [cytoplasm] + Phosphate [cytoplasm] + ADP [cytoplasm] + Glycerol-3-phosphate [cytoplasm]
   Genes: CAC3237 or CAC0427 and CAC0428 and CAC0429

92. mn2[e] + h[e] --> mn2 + h
   H+ [extracellular] + Mn2+ [extracellular] => H+ [cytoplasm] + Mn2+ [cytoplasm]
   Genes: CAC3329 or CAP0063 or CAC0628 or CAC0685

93. pep + malt[e] <==> pyr + malt6p
   Phosphoenolpyruvate [cytoplasm] + Maltose [extracellular] => Pyruvate [cytoplasm] + maltose-6-phosphate [cytoplasm]
   Genes: CAC3425 and CAC1820 and CAC3087 or CAC0532 and CAC1820 and CAC3087

94. glc-D[e] + pep <==> pyr + g6p
   Phosphoenolpyruvate [cytoplasm] + D-Glucose [extracellular] => Pyruvate [cytoplasm] + D-glucose-6-phosphate [cytoplasm]
   Genes: CAC3425 and CAC3427 and CAC1820 and CAC3087 or CAC0532 and CAC1820 and CAC3087 or CAC0570 or CAC1354

95. adp + pi + (1) h + na1[e] <==> h2o + atp + na1
   H+ [cytoplasm] + Phosphate [cytoplasm] + ADP [cytoplasm] + Na+ [extracellular] <=> H2O [cytoplasm] + ATP [cytoplasm] + Na+ [cytoplasm]
   Genes: CAC3550 and CAC3551 Closed in the default model.

96. h[e] + idon-L[e] <==> h + idon-L
   H+ [extracellular] + L-Idonate [extracellular] <=> H+ [cytoplasm] + L-Idonate [cytoplasm]
   Genes: CAC3605

97. h[e] + glcn[e] <==> h + glcn
   H+ [extracellular] + GLCN [extracellular] <=> H+ [cytoplasm] + GLCN [cytoplasm]
   Genes: CAC3605

98. trp-L[e] + h[e] <==> trp-L + h
   H+ [extracellular] + L-Tryptophan [extracellular] <=> H+ [cytoplasm] + L-Tryptophan [cytoplasm]
   Genes: CAC3617

99. sprm[e] --> sprm
   Spermine [extracellular] => Spermine [cytoplasm]
   Genes: CAC3654

100. h2o + atp + arab-L[e] --> adp + pi + h + arab-L
   H2O [cytoplasm] + ATP [cytoplasm] + L-Arabinose [extracellular] => H+ [cytoplasm] + Phosphate [cytoplasm] + ADP [cytoplasm] + L-Arabinose [cytoplasm]
   Genes: CAC3670 and CAC3671 and CAC3672 Closed in the default model.

101. h2o + atp + malt[e] --> adp + pi + h + malt
   H2O [cytoplasm] + ATP [cytoplasm] + Maltose [extracellular] => H+ [cytoplasm] + Phosphate [cytoplasm] + ADP [cytoplasm] + Maltose [cytoplasm]
   Genes: CAC3670 and CAC3671 and CAC3672

102. h2o + atp + k[e] --> adp + pi + h + k
   H2O [cytoplasm] + K+ [extracellular] + ATP [cytoplasm] => H+ [cytoplasm] + Phosphate [cytoplasm] + K+ [cytoplasm] + ADP [cytoplasm]
   Genes: CAC3680 and CAC3681 and CAC3682 Closed in the default model.

103. k[e] <==> k
   K+ [extracellular] <=> K+ [cytoplasm]
   Genes: CAC3726 Closed in the default model.

104. but[e] + aacoa -->  btcoa + acac
   Acetoacetyl-CoA [cytoplasm] + Butyrate [extracellular] => Butyryl-CoA [cytoplasm] + Acetoacetate [cytoplasm]
   Genes: CAP0163 and CAP0164 Closed in the default model.

105. h2o + atp + glc-D[e] --> adp + pi + glc-D + (1) h
   H2O [cytoplasm] + ATP [cytoplasm] + D-Glucose [extracellular] => H+ [cytoplasm] + Phosphate [cytoplasm] + ADP [cytoplasm] + D-Glucose [cytoplasm]

106. h2o + atp + so4[e] --> adp + pi + so4 + (1) h
   H2O [cytoplasm] + ATP [cytoplasm] + Sulfate [extracellular] => H+ [cytoplasm] + Phosphate [cytoplasm] + ADP [cytoplasm] + Sulfate [cytoplasm] Closed in the default model.

107. so4[e] + h[e] <==> so4 + h
   H+ [extracellular] + Sulfate [extracellular] <=> H+ [cytoplasm] + Sulfate [cytoplasm]

108. h2o + atp + ca2[e] --> adp + pi + ca2 + h
   H2O [cytoplasm] + ATP [cytoplasm] + Ca2+ [extracellular] => H+ [cytoplasm] + Phosphate [cytoplasm] + ADP [cytoplasm] + Ca2+ [cytoplasm]

109. h2o + atp + mg2[e] --> adp + pi + h + mg2
   H2O [cytoplasm] + ATP [cytoplasm] + Mg [extracellular] => H+ [cytoplasm] + Phosphate [cytoplasm] + ADP [cytoplasm] + Mg [cytoplasm]

110. h2o + atp + actn-R --> adp + pi + (1) h + actn-R[e]
   H2O [cytoplasm] + ATP [cytoplasm] + ACTN [cytoplasm] => H+ [cytoplasm] + Phosphate [cytoplasm] + ADP [cytoplasm] + ACTN [extracellular]

111. h2o + atp + fe3[e] --> adp + pi + h + fe3
   H2O [cytoplasm] + ATP [cytoplasm] + fe3 [extracellular] => H+ [cytoplasm] + Phosphate [cytoplasm] + ADP [cytoplasm] + fe3 [cytoplasm]

112. h2o <==> h2o[e]
   H2O [cytoplasm] <=> H2O [extracellular]

113. o2[e] <==> o2
   O2 [extracellular] <=> O2 [cytoplasm]

114. co2[e] <==> co2
   CO2 [extracellular] <=> CO2 [cytoplasm]

115. nh4[e] + (1) h <==> nh4 + (1) h[e]
   H+ [cytoplasm] + NH3 [extracellular] <=> NH3 [cytoplasm] + H+ [extracellular] Closed in the default model.

116. glc-D[e] + h[e] --> glc-D + h
   H+ [extracellular] + D-Glucose [extracellular] => H+ [cytoplasm] + D-Glucose [cytoplasm]

117. ac[e] + h[e] <==> ac + h
   H+ [extracellular] + Acetate [extracellular] <=> H+ [cytoplasm] + Acetate [cytoplasm]

118. succ + h --> succ[e] + h[e]
   H+ [cytoplasm] + Succinate [cytoplasm] => H+ [extracellular] + Succinate [extracellular]

119. h[e] + btn[e] --> h + btn
   H+ [extracellular] + BIOT [extracellular] => H+ [cytoplasm] + BIOT [cytoplasm]

120. h[e] + lac-L[e] <==> h + lac-L
   H+ [extracellular] + L-Lactate [extracellular] <=> H+ [cytoplasm] + L-Lactate [cytoplasm]

121. h[e] + k[e] <==> h + k
   H+ [extracellular] + K+ [extracellular] <=> H+ [cytoplasm] + K+ [cytoplasm]

122. h[e] + but[e] <==> h + but
   H+ [extracellular] + Butyrate [extracellular] <=> H+ [cytoplasm] + Butyrate [cytoplasm]

123. h[e] + thm[e] --> h + thm
   H+ [extracellular] + Thiamin [extracellular] => H+ [cytoplasm] + Thiamin [cytoplasm]

124. h[e] + 4abz[e] --> h + 4abz
   H+ [extracellular] + ABEE [extracellular] => H+ [cytoplasm] + ABEE [cytoplasm]

125. urea[e] <==> urea
   Urea [extracellular] <=> Urea [cytoplasm]

126. acetone + h --> acetone[e] + h[e]
   H+ [cytoplasm] + Acetone [cytoplasm] => H+ [extracellular] + Acetone [extracellular]

127. etoh + h <==> etoh[e] + h[e]
   H+ [cytoplasm] + Ethanol [cytoplasm] <=> H+ [extracellular] + Ethanol [extracellular]

128. n2[e] <==> n2
   N2 [extracellular] <=> N2 [cytoplasm]

129. n-Butanol + h --> n-Butanol[e] + h[e]
   H+ [cytoplasm] + n-Butanol [cytoplasm] => H+ [extracellular] + n-Butanol [extracellular]

130. trdrd[e] --> trdrd
   trdrd [extracellular] => trdrd [cytoplasm]

131. fdxrd[e] --> fdxrd
   Reducedferredoxin [extracellular] => Reducedferredoxin [cytoplasm]

132. h2[e] <==> h2
   H2 [extracellular] <=> H2 [cytoplasm]

133. zn2 + h[e] + k[e] <==> zn2[e] + h + k
   Zn2+ [cytoplasm] + H+ [extracellular] + K+ [extracellular] <=> H+ [cytoplasm] + Zn2+ [extracellular] + K+ [cytoplasm]
   Genes: CAC0087 or CAC2540 Closed in the default model.

134. h2o + atp + zn2[e] --> adp + pi + zn2 + h
   H2O [cytoplasm] + Zn2+ [extracellular] + ATP [cytoplasm] => H+ [cytoplasm] + Phosphate [cytoplasm] + Zn2+ [cytoplasm] + ADP [cytoplasm]
   Genes: CAC1593 and CAC2877 and CAC2878

135. h2o + atp + no3[e] --> adp + pi + (1) h + no3
   H2O [cytoplasm] + ATP [cytoplasm] + Nitrate [extracellular] => H+ [cytoplasm] + Phosphate [cytoplasm] + ADP [cytoplasm] + Nitrate [cytoplasm]
   Genes: CAC0618 and CAC0619 and CAC0620 and CAC1399 and CAC1400 and CAC1401 Closed in the default model.

136. h[e] + no3 --> h + no3[e]
   H+ [extracellular] + Nitrate [cytoplasm] => H+ [cytoplasm] + Nitrate [extracellular]
   Genes: CAC1512

137. akg + na1 --> akg[e] + na1[e]
   2-Oxoglutarate [cytoplasm] + Na+ [cytoplasm] => Na+ [extracellular] + 2-Oxoglutarate [extracellular]
   Genes: CAC1590 Closed in the default model.

138. akg[e] + h[e] <==> akg + h
   H+ [extracellular] + 2-Oxoglutarate [extracellular] <=> H+ [cytoplasm] + 2-Oxoglutarate [cytoplasm]
   Genes: CAC1590

139. lys-L + h[e] --> lys-L[e] + h
   H+ [extracellular] + L-Lysine [cytoplasm] <=> H+ [cytoplasm] + L-Lysine [extracellular]
   Genes: CAC2593

140. lys-L[e] + h[e] --> lys-L + h
   H+ [extracellular] + L-Lysine [extracellular] => H+ [cytoplasm] + L-Lysine [cytoplasm]
   Genes: CAC3164 and CAC3347 Closed in the default model.

141. h2o + atp + cu2[e] --> adp + pi + cu2 + h
   H2O [cytoplasm] + ATP [cytoplasm] + Cu2+ [extracellular] => H+ [cytoplasm] + Phosphate [cytoplasm] + ADP [cytoplasm] + Cu2+ [cytoplasm]
   Genes: CAC3655

142. h2o + atp + cu2 --> adp + pi + cu2[e] + h
   H2O [cytoplasm] + ATP [cytoplasm] + Cu2+ [cytoplasm] => H+ [cytoplasm] + Phosphate [cytoplasm] + ADP [cytoplasm] + Cu2+ [extracellular]
   Genes: CAC3655 Closed in the default model.

Subsystem: Transport